A biochemical reaction

Equation
Demethylphosphinothricin + Acetyl-CoA <=> N-Acetyldemethylphosphinothricin + CoA

Compounds
- CoA (C00010, C21H36N7O16P3S)
- Acetyl-CoA (C00024, C23H38N7O17P3S)
- N-Acetyldemethylphosphinothricin (C17949, C6H12NO5P)
- Demethylphosphinothricin (C17962, C4H10NO4P)

Substrate-product pairs
- CoA / Acetyl-CoA (RC00004)
- N-Acetyldemethylphosphinothricin / Demethylphosphinothricin (RC00064)

Pathways
- Phosphonate and phosphinate metabolism (map00440)
- Biosynthesis of secondary metabolites (map01110)

This reaction is acetyl-CoA:demethylphosphinothricin N-acetyltransferase.
KEGG reaction R08871

Enzymes
- phosphinothricin acetyltransferase (EC 2.3.1.183)

Orthologs
- phosphinothricin acetyltransferase (pat, bar, K03823)

Comment
- phosphinothricin acetyltransferase
